Reaction: monacolin L carboxylate (MNXM145623) + H2O (WATER) = 3alpha-hydroxy-3,5-dihydromonacolin L carboxylate (MNXM145700)
Mass and charge balanced.

The same reaction in each source database:
- KEGG: 3alpha-Hydroxy-3,5-dihydromonacolin L acid <=> Monacolin L acid + H2O
- MetaCyc: 3alpha-hydroxy-3,5-dihydromonacolin L acid => monacolin L acid + H2O
- Rhea: 3alpha-hydroxy-3,5-dihydromonacolin L carboxylate = monacolin L carboxylate + H2O
- ModelSEED: 3alpha-hydroxy-3,5-dihydromonacolin L acid = H2O + monacolin L acid

Names: 3alpha-hydroxy-3,5-dihydromonacolin L acid hydro-lyase; dihydromonacolin L hydroxylase
EC numbers: 1.14.14.124 (dihydromonacolin L hydroxylase)
Source identifiers: KEGG R10792, MetaCyc RXN-15672, Rhea 24332, ModelSEED rxn40814
MetaNetX MNXR114108
